We are all aging, and here's why
We are all aging, and here's why. Atharva Shinde, et al. Aging Med (Milton). 2022 Sep;5(3):211-231. PMC9549314, F7

Akt is a densely associated pathway which is connected to a number of aging pathways such as the foxO pathway, JAK–STAT pathway, AMPK pathway, and the MAPK pathway. It regulates cell features such as DNA repair, cell proliferation, angiogenesis, cell cycle regulation, cell survival, etc.

Possible Homo sapiens genes, matched automatically to the figure's text: GRB2, PDK1, PTEN, PPA2
